Complex: Translocon-associated protein complex
Organism: Homo sapiens
Complex Portal accession: CPX-8024
Also called: Signal-sequence receptor complex; SSR complex; TRAP complex
Assembly: Heterotetramer

Stimulates translocation of proteins depending on the efficiency of their signal sequence in transport initiation and may affect the topology of transmembrane helices containing topogenic determinants that do not promote one specific orientation in the membrane. May also play a role in the biogenesis of N-glycosylated proteins.Acts as part of the endoplasmic reticulum translocon protein translocon in association with the SEC61 complex (CPX-8073).

Properties: SSR3 assumes a central position in the complex, binding to the ribosome on the cytosolic face of the endoplasmic reticulum membrane and coordinating the remaining TRAP subunits with the ribosome and the other translocon components. SSR1, SSR2 and SSR4 form a large lumenal domain that is positioned below the pore of the SEC61 channel and near the lumenal domain of OST (CPX-5621/CPX-5622).

Gene Ontology: translocon complex (GO:0071256); endoplasmic reticulum membrane (GO:0005789); post-translational protein targeting to membrane, translocation (GO:0031204)

Components:
1. SSR1 (Translocon-associated protein subunit alpha, UniProt P43307), 1 copy
2. SSR2 (Translocon-associated protein subunit beta, UniProt P43308), 1 copy
3. SSR4 (Translocon-associated protein subunit delta, UniProt P51571), 1 copy
4. SSR3 (Translocon-associated protein subunit gamma, UniProt Q9UNL2), 1 copy

Disease: A form of congenital disorders of N-linked glycosylation characterized by neurologic abnormalities (global developmental delay in language, social skills and fine and gross motor development, intellectual disability, hypotonia, microcephaly, seizures/epilepsy), facial dysmorphism (deep set eyes, large ears, hypoplastic vermillion of upper lip, large mouth with widely spaced teeth), feeding problems often due to chewing difficulties and aversion to food with certain textures, failure to thrive, gastrointestinal abnormalities (reflux or vomiting) and strabismus. The disease is caused by mutations in the gene SSR4(Xq28). [MONDO:0010490]
Reactome: R-HSA-444589
Evidence: biological system reconstruction evidence based on inference from background scientific knowledge used in manual assertion (ECO:0005547)
References: PMID 36697828, PMID 28218252